RHOB: innate immunity interactions
Curated in InnateDB. Organism: Homo sapiens.

DUT interacts with RHOB (physical association). two hybrid, PMID 19637314
EIF1B interacts with RHOB (physical association). two hybrid, PMID 19637314
FBN1 interacts with RHOB (physical association). two hybrid, PMID 19637314
MAP1A interacts with RHOB (physical association). two hybrid, PMID 19637314
NME2 interacts with RHOB (physical association; RHOB dna). chromatin immunoprecipitation assay, epithelial cell of lung, lung adenocarcinoma cell line, PMID 25249619
RHOB interacts with ARHGDIA (physical association). two hybrid, PMID 19637314
RHOB interacts with ARHGEF11 (physical association). two hybrid, PMID 19637314
RHOB interacts with FBXO42 (physical association). two hybrid, PMID 19637314
RHOB interacts with KCTD10 (physical association). two hybrid, PMID 19637314
RHOB interacts with NEK2 (physical association). two hybrid, PMID 19637314
RHOB interacts with NGEF (physical association). two hybrid, PMID 19637314
RHOB interacts with NME2 (physical association). two hybrid, PMID 19637314
RHOB interacts with NQO2 (physical association). two hybrid, PMID 19637314
RHOB interacts with PPIG (physical association). two hybrid, PMID 19637314
RHOB interacts with Ppp2ca (physical association). coimmunoprecipitation, fibroblast, embryonic fibroblast cell line, PMID 17163575
RHOB interacts with RGNEF (physical association). two hybrid, PMID 19637314
RHOB interacts with SERTAD1 (physical association). two hybrid, PMID 19637314
RHOB interacts with TNFAIP1 (physical association). two hybrid, PMID 19637314; anti tag coimmunoprecipitation, epithelial cell, cervical cancer cell line, PMID 19637314; affinity chromatography technology, PMID 19637314
RHOB interacts with WDR45 (physical association). two hybrid, PMID 19637314